phaseic acid biosynthesis

Organism: Arabidopsis thaliana
Source: AraCyc 15.0

Reaction steps:
1. H+ + 2-cis-abscisate + NADPH + oxygen => 8'-hydroxyabscisate + NADP+ + H2O (EC 1.14.13.93; 1.14.13.93-RXN)
   enzyme: abscisic acid 8'-hydroxylase, encoded by CYP707A2 (AT2G29090.1); evidence: experimental, PMID 15044947
   enzyme: abscisic acid 8'-hydroxylase, encoded by CYP707A3 (AT5G45340.1); inhibited by uniconazole-P (competitive); Km 2-cis-abscisate 1.3 µM; evidence: experimental, PMID 15064374, 15044947. Note: The binding constant of CYP707A2 for (+)-ABA is Ks 3.5 μM [PMID 15064374]. The turnover rate kcat is 15 nmol.min^-1.nmol^-1 P450.
   enzyme: abscisic acid 8'-hydroxylase, encoded by AT3G19270.2; evidence: computational
   enzyme: (+)-abscisic acid 8'-hydroxylase, encoded by AT1G19630.1; evidence: computational
   enzyme: abscisic acid 8'-hydroxylase, encoded by CYP707A4 (AT3G19270.1), CYP707A2 (AT2G29090.1); evidence: experimental, PMID 15044947, 15064374
   enzyme: abscisic acid 8'-hydroxylase, encoded by CYP707A1 (AT4G19230.2); inhibited by tetcyclacis; evidence: experimental, PMID 15044947, 15064374
2. 8'-hydroxyabscisate => phaseic acid (RXN-8153; spontaneous)
3. phaseic acid + a reduced electron acceptor => dihydroxyphaseic acid + an oxidized electron acceptor (EC 1.1.1; RXN-8154)
   no enzyme is linked to this step in the database

Genes (5): CYP707A2, CYP707A3, CYP707A4, CYP722A1, CYP707A1

Identifier: PWY-5271
Synonyms: abscisate degradation I; abscisic acid degradation I; ABA hydroxylation pathway; abscisic acid hydroxylation pathway; 8'-hydroxylation pathway
Pathway class: Abscisic Acid Degradation
Linked pathways: 2-cis-abscisate -> abscisic acid biosynthesis
Expected taxonomic range: Magnoliophyta
Evidence: author statement, experimental
References: PMID 15862093, 15064374, 15044947, 9808729

Summary:
General Information: The plant hormone abscisic acid (ABA) is involved in the regulation of several crucial physiological and developmental processes in plants, as well as in the adaptative responses to environmental stresses. The regulation of these processes hinges on the size of the bioactive ABA pool. This pool is thought to be maintained through a finely tuned equilibrium between ABA biosynthesis and catabolism. Among the ABA catabolic pathways, the 8'-hydroxylation pathway leading to the formation of phaseic acid (this pathway) appears to be the major regulation point. Phaseic acid (PA) and its derivative dihydrophaseic acid (DPA) are inactive forms of the hormone.

About this pathway: The inactivation of ABA to PA involves two steps: the 8'-hydroxylation of ABA to 8'-hydroxy-ABA (8'-OH-ABA) which is in turn converted to PA. Several cytochrome P450 monooxygenases have been described in the literature that can catalyze the conversion of ABA to 8'-OH-ABA [PMID 9808729, 15064374, 15044947]. So far, these enzymes have demonstrated a requirement for NADPH as electron donor [PMID 15044947, 15064374]. A certain amount of doubt remains as to whether the conversion of 8'-OH-ABA to phaseic acid occurs spontaneously or is the result of an enzymatic activity: indeed, although the reaction appears to occur quickly in vitro, the reaction might require an enzyme in vivo.
